Organism: Homo sapiens

Receptors in cell-cell communication lists:
- GFRA1 (GDNF family receptor alpha-1): listed by Cellinker (via LIANA), NicheNet v1, NicheNet v2; predicted
- GFRA2 (GDNF family receptor alpha-2): listed by Cellinker (via LIANA), NicheNet v1, NicheNet v2; predicted
- GFRA3 (GDNF family receptor alpha-3): listed by Cellinker (via LIANA), NicheNet v1, NicheNet v2; predicted
- GFRA4 (GDNF family receptor alpha-4): listed by Cellinker (via LIANA), NicheNet v1, NicheNet v2; predicted
- ABCA7 (Phospholipid-transporting ATPase ABCA7): listed by NicheNet v1; predicted
- EGFR (Epidermal growth factor receptor): listed by NicheNet v1; predicted
- EPHA2 (Ephrin type-A receptor 2): listed by NicheNet v1; predicted
- EPHA5 (Ephrin type-A receptor 5): listed by NicheNet v1; predicted
- GDNF (Glial cell line-derived neurotrophic factor): listed by HPMR (via LIANA); most lists have ligand and receptor the other way round
- GPR25 (C-X-C chemokine receptor GPR25): listed by NicheNet v1; predicted
- GRIN1 (Glutamate receptor ionotropic, NMDA 1): listed by NicheNet v1; predicted
- NGFR (Tumor necrosis factor receptor superfamily member 16): listed by NicheNet v1; predicted
- NOTCH3 (Neurogenic locus notch homolog protein 3): listed by NicheNet v1; predicted
- NRTN (Neurturin): listed by HPMR (via LIANA); most lists have ligand and receptor the other way round
- NTRK1 (High affinity nerve growth factor receptor): listed by NicheNet v1; predicted
- PIK3CB (Phosphatidylinositol 4,5-bisphosphate 3-kinase catalytic subunit beta isoform): listed by NicheNet v1; predicted
- PTPRF (Receptor-type tyrosine-protein phosphatase F): listed by NicheNet v1; predicted
- RACK1 (Small ribosomal subunit protein RACK1): listed by NicheNet v1; predicted
- SORT1 (Sortilin): listed by NicheNet v1; predicted

Ligand: RET
Protein name: Proto-oncogene tyrosine-protein kinase receptor Ret